PTPN13: innate immunity interactions
Curated in InnateDB. Organism: Homo sapiens.

FAS interacts with PTPN13 (physical association; PTPN13 dna). anti bait coimmunoprecipitation, monocyte, histiocytic lymphoma cell, PMID 18195016; anti tag coimmunoprecipitation, PMID 12724420
NFKBIA physically interacts with PTPN13 (physical interaction). gst pull down, kidney cell line, PMID 11106428; affinity chromatography technology, kidney cell line, PMID 11106428; pull down, PMID 9882613
PTPN13 interacts with EGR1 (physical association; PTPN13 dna). chromatin immunoprecipitation assay, prostate cancer cell line, PMID 19032775
PTPN13 interacts with IRF8 (physical association; PTPN13 dna). chromatin immunoprecipitation assays, monocyte, histiocytic lymphoma cell, PMID 18195016
PTPN13 physically interacts with TRIP6 (physical interaction). anti tag coimmunoprecipitation, embryonic kidney cell line, PMID 17591779; two hybrid, PMID 10400701; anti tag coimmunoprecipitation, embryonic kidney cell line, PMID 10400701; pull down, PMID 10400701
Phosphorylation of TRIP6 by PTPN13 (dephosphorylation; PTPN13 as enzyme, TRIP6 as enzyme target). in gel phosphatase assay, PMID 17591779
Phosphorylation of NFKBIA by PTPN13 (dephosphorylation; PTPN13 as enzyme, NFKBIA as enzyme target). dephosphorylation reaction, epithelial cell, colorectal adenocarcinoma cell line, PMID 11106428